Curated chemical-gene interactions, Comparative Toxicogenomics Database
Organism: organism not stated

Interactions in context:
- the compound promotes the reaction [TTR protein binds to TTR protein binds to TTR protein binds to TTR protein] (PMID 18326041)

Compound: Diflunisal (MeSH D004061)
